Adra2b (MGI:MGI:87935)
Organism: Mus musculus
Type: Gene Ontology causal activity model

Annotated activities:
- Adra2b has adrenergic receptor activity [mutant phenotype: PMID 15218143]
- Adra2b has alpha2-adrenergic receptor activity [direct assay: PMID 12068299]
- Adra2b acts causally upstream of or within MAPK cascade [mutant phenotype: PMID 12068299]
- Adra2b acts causally upstream of or within angiogenesis [mutant phenotype: PMID 12068299]
- Adra2b acts causally upstream of or within G protein-coupled receptor signaling pathway [direct assay: PMID 15218143]